Etoposide
Gallus gallus, Comparative Toxicogenomics Database, MeSH D005047

Interactions in context:
- XRCC6 protein affects the susceptibility to Etoposide (PMID 32169435)

Effects on cell and tissue processes:
- [XRCC6 protein affects the susceptibility to Etoposide] which results in increased apoptotic process, in Lymphocytes, Cell Line, Tumor (PMID 32169435)
- [XRCC6 protein affects the susceptibility to Etoposide] which affects cellular metabolic process, in Lymphocytes, Cell Line, Tumor (PMID 32169435)
- Etoposide results in increased cellular response to DNA damage stimulus, in Lymphocytes, Cell Line, Tumor (PMID 32169435)
- [Etoposide results in increased cellular response to DNA damage stimulus] which results in increased abundance of H2AX protein, in Lymphocytes, Cell Line, Tumor (PMID 32169435)
- [Etoposide results in increased cellular response to DNA damage stimulus] which results in increased site of double-strand break, in Lymphocytes, Cell Line, Tumor (PMID 32169435)
- XRCC6 protein affects the reaction [[Etoposide results in increased cellular response to DNA damage stimulus] which results in increased abundance of H2AX protein], in Lymphocytes, Cell Line, Tumor (PMID 32169435)
- XRCC6 protein affects the reaction [[Etoposide results in increased cellular response to DNA damage stimulus] which results in increased site of double-strand break], in Lymphocytes, Cell Line, Tumor (PMID 32169435)
